Pathway figure: Lactylation
Paper: Mechanism and application of lactylation in cancers. Jiewen Wang, et al. Cell Biosci. 2025;15(NA). PMC12135226, F2
Text mining of the figure suggests these Homo sapiens genes: ALDOA, NUSAP1, LDHA, LDHB, YTHDF1, MRE11, EP300, HMGB1

Caption: Regulation of lactylation. A: GLUT3 overexpression significantly decreased levels of LDHA, L-lactic acid, H3 K9, H3 K18, and H3 K56. When the glycolysis pathway is over-activated and too much lactic acid is produced, the activity of the upstream enzyme ALDOA will be inhibited by lactylation, inhibiting glycolysis. NUSAP1 up-regulated LDHA promoted lactylation and inhibited the protein degradation of NUSAP1. HIF-1α lactate modifies HIF-1α protein, while HIF-1α promotes glucose uptake and glycolysis. B: EP300 inhibited histone lactylation and down-regulated YTHDF2 expression. CBP inhibits lactylation at MRE11 K673. p300/CBP promotes the lactylation of HMGB1. Histone deacetylase SIRT2 inhibits the lactylation of METTL16. SIRT3 inhibits the lactylation of cyclin CCNE2. SIRT6 acts as a cancer suppressor by regulating lactate production
